NUDT9 (Homo sapiens): relations recorded in Comparative Toxicogenomics Database
Pathway Commons computed the links between genes from records about chemicals. Many just mean that two genes share a chemical or a treatment in the cited papers.

NUDT9 has its state changed by OGA.
NUDT9 is affected by 2-methylcholine [PMID 21179406]; Bisphenol B [PMID 34186270]; CGP 52608 [PMID 28238834]; Dithiothreitol [PMID 16860484]; Manganese [PMID 16860484]; acrylamide [PMID 32763439]; cyclosporin A [PMID 20106945]; deguelin [PMID 33512557]; dicrotophos [PMID 28302478]; enzyme inhibitor [PMID 23301498]; fluoride salt [PMID 16860484]; hydrogen peroxide [PMID 16860484]; ivermectin [PMID 32959892]; magnesium atom [PMID 16860484]; magnesium dichloride [PMID 16860484]; manganese(II) chloride [PMID 16860484]; paracetamol [PMID 22230336, 33387578]; quercetin [PMID 21632981].
NUDT9 is in a complex with RORA.